Reaction: NADH (MNXM10) + UDP-alpha-D-glucuronate (MNXM1104890) = UDP-alpha-D-glucose (MNXM1364019) + NAD(+) (MNXM8) + H2O (WATER)
Not balanced or not checked.
Compounds:
- NADH (MNXM10; chebi:57945), C21H27N7O14P2, charge -2, SMILES NC(=O)C1=CN([C@@H]2O[C@H](COP(=O)([O-])OP(=O)([O-])OC[C@H]3O[C@@H](N4C=NC5=C4N=CN=C5N)[C@H](O)[C@@H]3O)[C@@H](O)[C@H]2O)C=CC1
- UDP-alpha-D-glucuronate (MNXM1104890; chebi:58052), C15H19N2O18P2, charge -3, SMILES O=C1C=CN([C@@H]2O[C@H](COP(=O)([O-])OP(=O)([O-])O[C@H]3O[C@H](C(=O)[O-])[C@@H](O)[C@H](O)[C@H]3O)[C@@H](O)[C@H]2O)C(=O)N1
- UDP-alpha-D-glucose (MNXM1364019; chebi:58885), C15H22N2O17P2, charge -2, SMILES O=C1C=CN([C@@H]2O[C@H](COP(=O)([O-])OP(=O)([O-])O[C@H]3O[C@H](CO)[C@@H](O)[C@H](O)[C@H]3O)[C@@H](O)[C@H]2O)C(=O)N1
- NAD(+) (MNXM8; chebi:57540), C21H26N7O14P2, charge -1, SMILES NC(=O)C1=CC=C[N+]([C@@H]2O[C@H](COP(=O)([O-])OP(=O)([O-])OC[C@H]3O[C@@H](N4C=NC5=C4N=CN=C5N)[C@H](O)[C@@H]3O)[C@@H](O)[C@H]2O)=C1
- H2O (WATER; mnx:WATER), H2O, charge 0, SMILES [H]O[H]

The same reaction in each source database:
- ModelSEED: H2O + NAD + UDP-glucose = NADH + 4 H+ + UDPglucuronate

Names: R_UDP_glucose_NAD__6_oxidoreductase; R_R00286_c; R_UDP_glucose_NAD_6_oxidoreductase

Source identifiers: ModelSEED rxn31394
MetaNetX MNXR179778
